Pgm3 (MGI:MGI:97566)
GO-CAM causal activity model. Organism: Mus musculus.

Annotated activities:
- Pgm3 acts causally upstream of or within hemopoiesis [mutant phenotype: PMID 17548465]
- Pgm3 acts causally upstream of or within spermatogenesis [mutant phenotype: PMID 17548465]
- Pgm3 acts causally upstream of or within UDP-N-acetylglucosamine biosynthetic process [mutant phenotype: PMID 17548465]
- Pgm3 acts causally upstream of or within embryo development [mutant phenotype: PMID 17548465]
- Pgm3 has phosphoacetylglucosamine mutase activity [mutant phenotype: PMID 17548465]